Ginsenoside F2
KEGG compound C20779

## Properties
  Formula: C42H72O13
  Exact mass: 784.4973
  Mol weight: 785.01

## Reactions
  UDP-glucose + Ginsenoside C-K <=> UDP + Ginsenoside F2 (R12384, EC 2.4.1.364)
  UDP-glucose + Ginsenoside F2 <=> UDP + Ginsenoside Rd (R12386, EC 2.4.1.365)

## Pathways
  Biosynthesis of various plant secondary metabolites (map00999)
  Biosynthesis of secondary metabolites (map01110)

## Classification
  Lipids > PR  Prenol lipids > PR01 Isoprenoids > PR0106 C30 isoprenoids (triterpenes) > PR010608 Dammarane triterpenoids
  Dietary phytochemicals [br08012.html] > Other phytochemicals

## Cross-references
  PubChem: 254741246
